3',5'-cyclic GMP degradation: steps and enzymes across species

Class: Purine metabolism. Curated in 9 organisms.

Sub-pathway: GMP from 3',5'-cyclic GMP
Step 1 of 1:
- cGMP-specific 3',5'-cyclic phosphodiesterase (EC 3.1.4.35), 5 proteins: 3',5'-cyclic GMP + H2O = GMP + H(+)
- High affinity cGMP-specific 3',5'-cyclic phosphodiesterase 9A (EC 3.1.4.35), 5 proteins: 3',5'-cyclic GMP + H2O = GMP + H(+)
- cAMP and cAMP-inhibited cGMP 3',5'-cyclic phosphodiesterase 10A (EC 3.1.4.17), 3 proteins: a nucleoside 3',5'-cyclic phosphate + H2O = a nucleoside 5'-phosphate + H(+); 3',5'-cyclic AMP + H2O = AMP + H(+); 3',5'-cyclic GMP + H2O = GMP + H(+)
- cGMP-specific 3',5'-cyclic phosphodiesterase alpha (EC 3.1.4.35), 1 protein: 3',5'-cyclic GMP + H2O = GMP + H(+)
- Dual 3',5'-cyclic-AMP and -GMP phosphodiesterase beta (EC 3.1.4.35, 3.1.4.53), 1 protein: 3',5'-cyclic GMP + H2O = GMP + H(+); 3',5'-cyclic AMP + H2O = AMP + H(+)
- cGMP-specific 3',5'-cyclic phosphodiesterase delta (EC 3.1.4.35), 1 protein: 3',5'-cyclic GMP + H2O = GMP + H(+)
- cGMP-specific 3',5'-cyclic phosphodiesterase gamma (EC 3.1.4.35), 1 protein: 3',5'-cyclic GMP + H2O = GMP + H(+)
